A KEGG ortholog group

Reactions catalysed:
- Dolichyl diphosphate + H2O <=> Dolichyl phosphate + Orthophosphate (R01004)

Pathways:
- N-Glycan biosynthesis (map00510)
- Metabolic pathways (map01100)

Functional classification:
- Enzymes > 3. Hydrolases > 3.6  Acting on acid anhydrides > 3.6.1  In phosphorus-containing anhydrides > 3.6.1.43  this ortholog

Name of this ortholog: dolichyldiphosphatase
KEGG ortholog K07252
Symbol: DOLPP1
EC: 3.6.1.43

Genes in model organisms:
- Homo sapiens (human): DOLPP1
- Mus musculus (house mouse): Dolpp1
- Saccharomyces cerevisiae (budding yeast): CAX4
- Arabidopsis thaliana (thale cress): LPPgamma
- Rattus norvegicus (rat): Dolpp1
- Danio rerio (zebrafish): dolpp1
- Oryza sativa japonica (Japanese rice): 4332492

Cross-references:
- GO: 0047874

References:
- Rush JS et al. Identification and characterization of a cDNA encoding a dolichyl pyrophosphate phosphatase located in the endoplasmic reticulum of mammalian cells. J Biol Chem 277:45226-34 (2002) doi:10.1074/jbc.M207076200
- Fernandez F et al. The CWH8 gene encodes a dolichyl pyrophosphate phosphatase with a luminally oriented active site in the endoplasmic reticulum of Saccharomyces cerevisiae. J Biol Chem 276:41455-64 (2001) doi:10.1074/jbc.M105544200
